A KEGG ortholog group

This ortholog is anti-sigma-E factor RseA.
KEGG ortholog K29217
Symbol: rseA
